Reaction: glutathione S,S-dioxide (MNXM145853) + H2O (WATER) = H(+) (MNXM1) + glutathione (MNXM490899) + sulfite (MNXM726339)
Mass and charge balanced.
Compounds:
- glutathione S,S-dioxide (MNXM145853; chebi:85586), C10H15N3O8S2, charge -2, SMILES [NH3+][C@@H](CCC(=O)N[C@@H](CSS(=O)[O-])C(=O)NCC(=O)[O-])C(=O)[O-]
- H2O (WATER; mnx:WATER), H2O, charge 0, SMILES [H]O[H]
- H(+) (MNXM1; mnx:PROTON), H, charge 1, SMILES [H+]
- glutathione (MNXM490899; chebi:57925), C10H16N3O6S, charge -1, SMILES [NH3+][C@@H](CCC(=O)N[C@@H](CS)C(=O)NCC(=O)[O-])C(=O)[O-]
- sulfite (MNXM726339; chebi:17359), O3S, charge -2, SMILES O=S([O-])[O-]

The same reaction in each source database:
- KEGG: S-Sulfinatoglutathione + H2O <=> Glutathione + Sulfite
- MetaCyc: S-sulfinatoglutathione + H2O => glutathione + sulfite + H+
- Rhea: glutathione S,S-dioxide + H2O = sulfite + glutathione + H(+)
- ModelSEED: H2O + GSSO2- = GSH + Sulfite

Names: persulfide dioxygenase
EC numbers: 1.13.11.18 (persulfide dioxygenase)
Source identifiers: KEGG R11947, MetaCyc RXN-16574, Rhea 28655, ModelSEED rxn41401
MetaNetX MNXR120202
